Pathway figure: Advances in the Study of Circadian Genes in Non-Small Cell Lung Cancer
Paper: Advances in the Study of Circadian Genes in Non-Small Cell Lung Cancer. Hao Zhang, et al. Integr Cancer Ther. 2022;21:15347354221096080. PMC9121494, F1
Text mining of the figure suggests these Homo sapiens genes: CLOCK, BMAL1, NPAS2, NR1D1, RORB, RORA

Caption: Hypothesized models of circadian rhythm genes in mammals. The CLOCK and NPAS2 form heterodimers with BMAL1. These heterodimers act as enhancer e-box elements upstream of transcription factors binding target genes to activate transcription of other core circadian genes like the PER family (PER1, PER2, PER3) and CRY family (CRY1, CRY2).,CLOCK and NPAS2 can also trans-activate the expression of other pathway components, such as NR1D1, NR1D2 (also known as Rev-ERB), RORA, RORB, and RORC. RORA/RORB activates transcription of ARNTL, whereas NR1D1 and NR1D2 repress it, which further increases the regulatory level of CLOCK/NPAS2 activity., Heterodimers of PER and CRY proteins activate a negative feedback loop that acts directly on CLOCK and NPAS2,
